RHEA:42808: sulfite reductase (coenzyme F420)

Enzyme classification: EC 1.8.98.3, sulfite reductase (coenzyme F420)
Equation: 3 oxidized coenzyme F420-(gamma-L-Glu)(n) + hydrogen sulfide + 3 H2O + 2 H(+) = 3 reduced coenzyme F420-(gamma-L-Glu)(n) + sulfite
Participants:
- 3 x oxidized coenzyme F420-(gamma-L-Glu)(n): POLYMER:12939; formula C19H19N3O12P(C5H6NO3)n, charge (-3)(-1)n; polymer of CHEBI:133980
- 3 x H2O [water]: CHEBI:15377; formula H2O, charge 0; SMILES O
- hydrogen sulfide [hydrosulfide]: CHEBI:29919; formula HS, charge -1; SMILES [SH-]
- 2 x H(+) [hydron]: CHEBI:15378; formula H, charge 1; SMILES [H+]
- 3 x reduced coenzyme F420-(gamma-L-Glu)(n): POLYMER:14378; formula C19H22N3O12P(C5H6NO3)n, charge (-2)(-1)n; polymer of CHEBI:139511
- sulfite: CHEBI:17359; formula O3S, charge -2; SMILES O=S([O-])[O-]
Status: approved, chemically balanced.
Gene Ontology function: GO:0052806 sulfite reductase (coenzyme F420) activity
Cross-references: KEGG R10803; MetaCyc RXN-15618

Enzymes curated in Swiss-Prot (1 proteins, 1 organisms):
- Methanocaldococcus jannaschii (strain ATCC 43067 / DSM 2661 / JAL-1 / JCM 10045 / NBRC 100440) (Methanococcus jannaschii): fsr, Coenzyme F420-dependent sulfite reductase (Q58280; experimental; PMID:16048999)

Literature: PMID:16048999, PMID:18378657
